inositol 3-methyltransferase
EC 2.1.1.39
Class: Transferases > Transferring one-carbon groups > Methyltransferases
Systematic name: S-adenosyl-L-methionine:1D-myo-inositol 3-O-methyltransferase
Also called: inositol L-1-methyltransferase; myo-inositol 1-methyltransferase; S-adenosylmethionine:myo-inositol 1-methyltransferase; myo-inositol 1-O-methyltransferase (name based on 1L-numbering system and not 1D-numbering); S-adenosyl-L-methionine:myo-inositol 1-O-methyltransferase

Reaction
  S-adenosyl-L-methionine + myo-inositol = S-adenosyl-L-homocysteine + 1D-3-O-methyl-myo-inositol

Reactions in KEGG
  S-Adenosyl-L-methionine + myo-Inositol <=> S-Adenosyl-L-homocysteine + L-Bornesitol (R01189)

Substrates
  S-adenosyl-L-methionine; myo-inositol

Products
  S-adenosyl-L-homocysteine; 1D-3-O-methyl-myo-inositol

Pathways
  Inositol phosphate metabolism (map00562)

History
  EC 2.1.1.39 created 1972, modified 2002

References
  Hofmann H et al. [Biosynthesis of cyclitols. XXIV. A soluble enzyme from Vinca rosea methylating myo-inositol to L-bornesitol] Hoppe Seylers Z Physiol Chem 350:1465-8 (1969) PMID:5362621
